# LINC02902
Organism: Homo sapiens
Identifier: Q6ZTY9
Protein name: Putative uncharacterized protein LINC02902

Regulation collected from pathway and interaction resources:
1. AR (Androgen receptor) regulates transcription of LINC02902 [HTRIdb; PMID 20610535]